# Chorismate synthase (aroC, b2329, UniProt P12008); also called 5-enolpyruvylshikimate-3-phosphate phospholyase

Organism: Escherichia coli K-12 MG1655
EC: 4.2.3.5
General function: Involved in chorismate synthase activity
Specific function: 5-O-(1-carboxyvinyl)-3-phosphoshikimate = chorismate + phosphate

## Pathways
Metabolic pathways (eco01100); Phenylalanine, tyrosine and tryptophan biosynthesis (ec00400)

## Metabolites
5-enolpyruvyl-shikimate 3-phosphate; 5-O-(1-Carboxyvinyl)-3-phosphoshikimate; Chorismate; Inorganic phosphate; Phosphate

## Gene Ontology
Function: carbon-oxygen lyase activity; carbon-oxygen lyase activity, acting on phosphates; catalytic activity; chorismate synthase activity; lyase activity
Process: aromatic amino acid family biosynthetic process; cellular amino acid and derivative metabolic process; cellular amino acid biosynthetic process; cellular amino acid metabolic process; cellular metabolic process; metabolic process

## References
PMID 9278503, PMID 2182772, PMID 16738553, PMID 2969724, PMID 9205837